A lipid-related gene of Danio rerio (LIPID MAPS Proteome Database).

GO function: sialyltransferase activity (IEA)
GO process: protein glycosylation (IEA)
GO component: integral component of Golgi membrane (IEA)
Domains: Glycosyl transferase, family 29; Sialyltransferase

Together, these records describe st8sia2, ST8 alpha-N-acetyl-neuraminide alpha-2,8-sialyltransferase 2 (Danio rerio).